Pathway figure: Schematic overview of the proposed iOGN:TLR4 signaling pathway
Paper: A novel 72-kDa leukocyte-derived osteoglycin enhances the activation of toll-like receptor 4 and exacerbates cardiac inflammation during viral myocarditis. Marieke Rienks, et al. Cell Mol Life Sci. 2017;74(8):1511-1525. PMC5357299, Fig. 8
Possible Homo sapiens genes, matched automatically to the figure's text: TLR4, OGN, TIRAP, MYD88, TRAF6

Caption: Schematic overview of the proposed iOGN:TLR4 signaling pathway. TLR4 stimulation with LPS results in receptor dimerization and subsequent high-affinity binding of the bridging adaptor molecules TRAM and TIRAP. The bound and activated MyD88 then activates IRAK4, TRAF6, TAK1, and IKK complexes, and TRIF signals through RIP1 to TRAF6/TAK1 and IKK. Both of these pathways result in increased pro-inflammatory cytokine expression. The phosphorylation of MAPKs by TAK1 is enhanced by OGN, resulting in increased c-jun phosphorylation with subsequent nuclear translocation of AP1 (the phosphorylated c-jun/c fos complex), which again resulted in increased pro-inflammatory cytokine expression, reinforcing the inflammatory response []
